SH2D4A: innate immunity interactions
Curated in InnateDB. Organism: Homo sapiens.

- ALAS1 interacts with SH2D4A (physical association). two hybrid, PMID 25416956
- SH2D4A interacts with MAGEA11 (physical association). pull down, T cell, embryonic kidney cell line, PMID 16189514; affinity chromatography technology, PMID 16189514
- TRIM23 interacts with SH2D4A (physical association). two hybrid, PMID 25416956